TMPRSS11B (Homo sapiens): relations recorded in Comparative Toxicogenomics Database

TMPRSS11B is affected by silicon dioxide [PMID 23806026]; valproic acid [PMID 29154799].